Caption: Action of SHP on negative feedback regulation of CYP7A1 in bile acid signaling. Bile acid-induced SHP interacts with the mSin3A/Swi/Snf-Brm complex in cells and recruits the complex to the endogenous human CYP7A1 promoter (A), which results in chromatin remodeling at the promoter chromatin (B). (A) Bile acid treatment also causes dissociation of the p300/CBP/SRC-1 coactivator HAT complex from the promoter. (B) Recruitment of mSin3A/HDAC-1 and dissociation of HATs lead to histone deacetylation at the promoter. Bile acid-induced chromatin remodeling and histone deacetylation both contribute to transcriptional repression after bile acid treatment. (A) The bile acid-activated JNK or ligand-activated PXR (SXR) pathway may contribute to bile acid-mediated CYP7A1 repression independent of the SHP pathway, but the details of the mechanisms are not known, so they are indicated with dashed lines.
Paper: Role of an mSin3A-Swi/Snf Chromatin Remodeling Complex in the Feedback Repression of Bile Acid Biosynthesis by SHP. Jongsook Kim Kemper, et al. Mol Cell Biol. 2004 Sep;24(17):7707-7719. PMC506991, FIG. 8
Pathway figure: Action of SHP on negative feedback regulation of CYP7A1 in bile acid signaling
